EPHA2
Type: protein
Organism: Homo sapiens
Identifier: P29317
Protein name: Ephrin type-A receptor 2

Targets:
1. EPHA2 up-regulates PIK3R2 (indirect). PMID 7982920
2. EPHA2 up-regulates SHC1 by binding. PMID 12400011
3. EPHA2 up-regulates EPHA2 by phosphorylation at Tyr588, Tyr735, Tyr772. PMID 18387945
4. EPHA2 up-regulates the activity of EPHA2 by phosphorylation at Tyr594. PMID 18387945
5. EPHA2 up-regulates the activity of PLCG1 by phosphorylation. PMID 32753469
6. EPHA2 up-regulates the activity of YES1 by phosphorylation at Tyr426. PMID 33941853
7. EPHA2 down-regulates the activity of CLDN4 by phosphorylation at Tyr208. PMID 16236711